Organism: Homo sapiens

Regulation collected from pathway and interaction resources:
1. MAP3K3 (Mitogen-activated protein kinase kinase kinase 3) acts on [this gene product] [PhosphoPoint, SPIKE; PMID 14743216, 17145710]
2. MRE11 (Double-strand break repair protein MRE11) activates [this gene product] [SIGNOR; PMID 28436950]
3. FOXP3 (Forkhead box protein P3) regulates transcription of [this gene product] [HTRIdb; PMID 20554955]
4. HIF1A (Hypoxia-inducible factor 1-alpha) regulates transcription of [this gene product] [HTRIdb; PMID 19828020]
5. Binding partners, no direction known: ECD [HINT, IntAct, Lit-BM-17; PMID 24656813, 26711270]; LRCH3 [HINT, HuRI; PMID 33961781]; RPAP2 [HINT, HuRI, IntAct; PMID 24656813, 33961781, 35271311, 32296183]; TELO2 [HINT, IntAct, Lit-BM-17; PMID 24656813]; TSC22D4 [HPRD, IntAct, SPIKE; PMID 16189514, 25416956, 17145710]

Intercellular roles and location: intracellular

Target: PIH1D1
Identifier: Q9NWS0
Protein name: PIH1 domain-containing protein 1